Automatic matches of the figure's words to Homo sapiens gene names (unchecked): IGF1, EGFR, PDPK1, IRS1, CAT, GRB2, MAPK13, BAD, HRAS, CDK1

Caption: BAD pathway in genes associated with induced cisplatin-resistance. Thermometers indicate those genes with positive (upward pointing) and negative (downward pointing) correlations between expression and increased cisplatin-resistance (EC50) (P < 0.001 for pathway enrichment): upward pointing thermometers identify genes with increasing expression associated with increasing OVCA cisplatin-resistance, and downward pointing thermometers identify genes with decreasing expression associated with increasing OVCA cisplatin-resistance. Numbers 1–8 at base identify the cell line (1 = T8, 2 = OVCAR5, 3 = OV2008, 4 = IGROV1, 5 = C13, 6 = A2780S, 7 = A2780CP, 8 = A2008) demonstrating changes in expression of that gene with increasing cisplatin-resistance.
Paper: BAD phosphorylation determines ovarian cancer chemo-sensitivity and patient survival. Douglas C. Marchion, et al. Clin Cancer Res. ;17(19):6356-6366. PMC3186862, F1
Pathway figure: BAD pathway in genes associated with induced cisplatin-resistance
